# stathmin 1
KEGG ortholog K04381
Symbol: STMN1

Pathways
  MAPK signaling pathway (map04010)
  MicroRNAs in cancer (map05206)

Functional classification
  KEGG Orthology (KO) > Brite Hierarchies > Protein families: signaling and cellular processes > Cytoskeleton proteins
  Cytoskeleton proteins > Eukaryotic cytoskeleton proteins > Microtubules > Tubulin-binding proteins > Stathmin

Genes in model organisms
  Homo sapiens (human): STMN1
  Mus musculus (house mouse): Stmn1
  Drosophila melanogaster (fruit fly): stai
  Rattus norvegicus (rat): 102546674, 102551813, Stmn1, RGD1565395
  Danio rerio (zebrafish): stmn1b, stmn1a

References
  Belletti B and Baldassarre G. Stathmin: a protein with many tasks. New biomarker and potential target in cancer. Expert Opin Ther Targets 15:1249-66 (2011) doi:10.1517/14728222.2011.620951
